Pathway figure: Means to enhance the immune response in the tumor microenvironment (TME)
Paper: How to Hit Mesenchymal Stromal Cells and Make the Tumor Microenvironment Immunostimulant Rather Than Immunosuppressive. Alessandro Poggi, et al. Front Immunol. 2018;9:262. PMC5825917, Figure 3
Automatic matches of the figure's words to Homo sapiens gene names (unchecked): FAP, HGF, IFNG

Caption: Means to enhance the immune response in the tumor microenvironment (TME). To counteract the mesenchymal stromal cell (MSC)-mediated downregulation of immune response, two main approaches can be utilized: (A) blocking of immunosuppressive effect; (B) triggering MSC to be immunostimulant rather than immunosuppressive. (A) MSC can downregulate immune response through several soluble factors such as indoleamine 2,3 dioxygenase (IDO) prostaglandin E2 and TGF-β. In turn, TGF-β from MSC, tumor cells, and bystander cells in TME can support tumor cell growth and dissemination. This latter event is linked to epithelial–mesenchymal transition (EMT) that triggers the generation of metastasis. The blockade of MSC immunosuppression can be obtained by several means: (a) drugs that inhibit the activity or the generation of molecules involved in immunosuppression such as inhibitors of IDO, HO, TGF-β, hepatocyte growth factor (HGF), PGE2, NOS, and ARGI–II; (b) antibodies directed either to MSC growth receptors, as the epidermal growth factor and platelet-derived growth factor (PDGF) or to the fibroblast activation protein (FAP). It is of note that some of these receptors are shared by tumor cells; thus, human or humanized antibodies-based therapy can target both MSC and cancer cells. These antibodies act inhibiting the effect of a given growth factor but also impairing the function of the target molecule. In addition, they trigger complement-dependent cytotoxicity and antibody-dependent cellular cytotoxicity (ADCC) elicited by Fcγ receptor-expressing cells, including natural killer (NK) cells and γδ T cells. These antibodies can be a portion of antibody–drug conjugates (ADC), which join the antibody-mediated effect to that of a cytotoxic drug, leading to a strong inhibition of tumor cell growth or MSC-mediated functions. (c) cytotoxic T cells equipped with chimeric antigen receptors (CARs) specific for FAP (FAP-CAR T cells) that can recognize FAP+ cells; (d) drugs affecting the mevalonate pathway that is essential for both MSC and tumor cell metabolism; unfortunately, mevalonate is relevant also for the development of an optimal immune response; they should therefore be used carefully; (e) inhibitors of sheddases, as matrix metalloproteinase and a disintegrin and metalloproteinases, which can inhibit tumor cell growth limiting the generation of growth factors in a suitable form to trigger proliferation; furthermore, these inhibitors should impair the generation of decoy molecules, reducing the competition between membrane and soluble ligands for activating receptors on effector lymphocytes; (f) tyrosine kinase inhibitors (TKi) which block the activity of MSC besides hindering tumor cell growth. (B) Immunomodulatory drugs (IMiDs), among which thalidomide, pomalidomide, lenalidomide, and avadomide can trigger the innate and the adaptive immune responses, besides hampering angiogenesis in the tumor. Aminobiphosphonates (N-BPs), such as zoledronic acid, can interfere with the mevalonate pathway strongly enhancing the production of isopentenyl pyrophosphate (IPP) and dimethyl allyl pyrophosphate (DMPP). These small pyrophosphates can trigger the expansion of γδ T cells of the Vδ2 subset, a cell population with potent anti-tumoral capabilities. Furthermore, Vδ2+ T cells express the FcγR involved in ADCC, reinforcing the anti-tumor effect of human/humanized antibodies.
